Transcription factor: MYCN (MYCN proto-oncogene, bHLH transcription factor)
Species: Homo sapiens
Database: CollecTRI
Content: signed transcription factor to target gene interactions collected from curated and text-mined resources

Activated targets (41):
- ABCC1 (ATP binding cassette subfamily C member 1 (ABCC1 blood group)): ExTRI, NTNU curated, SIGNOR, TRRUST; PMID 10348353, 14737110, 7923112, 9516823
- BAX (BCL2 associated X, apoptosis regulator): GEREDB, TRRUST; PMID 10050884, 11107122, 19885598
- BIRC5 (baculoviral IAP repeat containing 5): ExTRI, NTNU curated, TRRUST; PMID 22703967
- BMI1 (BMI1 proto-oncogene, polycomb ring finger): ExTRI, NTNU curated, TRRUST; PMID 20190806, 21856782
- CCND2 (cyclin D2): ExTRI, NTNU curated; PMID 19208763
- CCNE1 (cyclin E1): ExTRI, NTNU curated; PMID 22120721
- CD44 (CD44 molecule (IN blood group)): GEREDB, TRRUST; PMID 19885598
- CDKN1A (cyclin dependent kinase inhibitor 1A): TRRUST; PMID 19885598
- CRABP2 (cellular retinoic acid binding protein 2): ExTRI, NTNU curated; PMID 16912187
- CTSD (cathepsin D): DoRothEA-A, HTRI, SIGNOR, TRRUST; PMID 18566016
- EFNB3 (ephrin B3): GEREDB, TRRUST; PMID 19885598
- FASLG (Fas ligand): GEREDB; PMID 10050884
- GCLC (glutamate-cysteine ligase catalytic subunit): ExTRI, NTNU curated; PMID 20180881
- HDAC2 (histone deacetylase 2): GEREDB, TRRUST; PMID 20697349
- IGF1R (insulin like growth factor 1 receptor): GEREDB; PMID 10383152, 12730680
- MCM10 (minichromosome maintenance 10 replication initiation factor): TRRUST; PMID 17826980
- MCM2 (minichromosome maintenance complex component 2): DoRothEA-A, HTRI, TRRUST; PMID 17826980
- MCM3 (minichromosome maintenance complex component 3): DoRothEA-A, HTRI, TRRUST; PMID 17826980
- MCM4 (minichromosome maintenance complex component 4): DoRothEA-A, HTRI, TRRUST; PMID 17826980
- MCM5 (minichromosome maintenance complex component 5): DoRothEA-A, HTRI, TRRUST; PMID 17826980
- MCM6 (minichromosome maintenance complex component 6): DoRothEA-A, HTRI, TRRUST; PMID 17826980
- MCM7 (minichromosome maintenance complex component 7): DoRothEA-A, HTRI, TRRUST; PMID 15668898, 17826980
- MCM8 (minichromosome maintenance 8 homologous recombination repair factor): DoRothEA-A, HTRI, TRRUST; PMID 17826980
- MDM2 (MDM2 proto-oncogene): DoRothEA-A, ExTRI, HTRI, NTNU curated, TRRUST; PMID 15644444, 15917661, 15927364, 19649205
- MIR17HG (miR-17-92a-1 cluster host gene): GEREDB; PMID 19351822
- MIR183 (microRNA 183): ExTRI, NTNU curated; PMID 23625969
- MMP2 (matrix metallopeptidase 2): GEREDB; PMID 12085233
- MPO (myeloperoxidase): ExTRI, NTNU curated; PMID 23554972
- MYBL2 (MYB proto-oncogene like 2): TRRUST; PMID 21304178
- MYCN (MYCN proto-oncogene, bHLH transcription factor): ExTRI, NTNU curated; PMID 15382088, 19766596, 1986238
- NES (nestin): DoRothEA-A, ExTRI, GEREDB, HTRI, NTNU curated, TRRUST; PMID 15117961
- NTRK2 (neurotrophic receptor tyrosine kinase 2): GEREDB; PMID 12808116
- ODC1 (ornithine decarboxylase 1): ExTRI, GEREDB, NTNU curated; PMID 19960435, 23440295
- PAX3 (paired box 3): ExTRI, NTNU curated; PMID 12095979
- PTK2 (protein tyrosine kinase 2): ExTRI, NTNU curated; PMID 20515733
- RARB (retinoic acid receptor beta): GEREDB; PMID 12615055
- RCC1 (regulator of chromosome condensation 1): ExTRI, NTNU curated; PMID 9792927
- SIRT2 (sirtuin 2): ExTRI, NTNU curated, SIGNOR; PMID 23175188
- TGFB2 (transforming growth factor beta 2): GEREDB; PMID 9196027
- TP53 (tumor protein p53): DoRothEA-A, ExTRI, GEREDB, HTRI, NTNU curated, TRRUST; PMID 10050884, 11107122, 19885598, 20145147, 20811720, 21862876
- YBX2 (Y-box binding protein 2): ExTRI, NTNU curated; PMID 16624424

Repressed targets (24):
- CIITA (class II major histocompatibility complex transactivator): TRRUST; PMID 12107114
- NDRG1 (N-myc downstream regulated 1): ExTRI, NTNU curated, TRRUST; PMID 10381566, 11936845, 14734473, 18455888, 19322780, 23554972, 23899187
- IL6 (interleukin 6): GEREDB; PMID 12032857
- DKK1 (dickkopf Wnt signaling pathway inhibitor 1): ExTRI, GEREDB, NTNU curated; PMID 17643814
- PRKN (parkin RBR E3 ubiquitin protein ligase): ExTRI, NTNU curated; PMID 15078880
- CAV1 (caveolin 1): Pavlidis2021; PMID 11258956
- NTRK1 (neurotrophic receptor tyrosine kinase 1): ExTRI, GEREDB, NTNU curated, TRRUST; PMID 11107132, 21123453
- SLC1A2 (solute carrier family 1 member 2): ExTRI, HTRI, NTNU curated; PMID 15660126, 16093321
- HLA-A (major histocompatibility complex, class I, A): GEREDB, TRRUST; PMID 1991301, 8428579, 8895520
- TGFBR3 (transforming growth factor beta receptor 3): ExTRI, NTNU curated; PMID 24216509
- TGM2 (transglutaminase 2): ExTRI, NTNU curated; PMID 18003922
- MEF2C (myocyte enhancer factor 2C): Pavlidis2021, SIGNOR; PMID 21261500
- INHBA (inhibin subunit beta A): ExTRI, NTNU curated; PMID 10949669, 10969812
- LRRN3 (leucine rich repeat neuronal 3): ExTRI, NTNU curated, TRRUST; PMID 21908575
- TP53INP1 (tumor protein p53 inducible nuclear protein 1): TRRUST; PMID 17495526
- KDM5B (lysine demethylase 5B): ExTRI, NTNU curated; PMID 24481781
- NGFR (nerve growth factor receptor): ExTRI, NTNU curated, TRRUST; PMID 21123453
- DKK3 (dickkopf Wnt signaling pathway inhibitor 3): ExTRI, NTNU curated, TRRUST; PMID 18059033, 21796614
- CLU (clusterin): ExTRI, NTNU curated, TRRUST; PMID 23362253
- MXI1 (MAX interactor 1, dimerization protein): ExTRI, NTNU curated, TRRUST; PMID 24403858
- CCL2 (C-C motif chemokine ligand 2): ExTRI, NTNU curated; PMID 17710228
- CDKL5 (cyclin dependent kinase like 5): ExTRI, NTNU curated; PMID 22921766
- GRHL1 (grainyhead like transcription factor 1): ExTRI, NTNU curated, TRRUST; PMID 24419085
- LIF (LIF interleukin 6 family cytokine): ExTRI, GEREDB, NTNU curated; PMID 12153570, 19495417

Targets with no sign in the literature, counted as activated by default (77):
- ABCB1 (ATP binding cassette subfamily B member 1): ExTRI, GEREDB, NTNU curated, SIGNOR, TRRUST; PMID 12819037, 7923112
- ACOT4 (acyl-CoA thioesterase 4): HTRI; PMID 16093321
- AKAP10 (A-kinase anchoring protein 10): HTRI; PMID 16093321
- ANO2 (anoctamin 2): HTRI; PMID 16093321
- APBB3 (amyloid beta precursor protein binding family B member 3): HTRI; PMID 16093321
- APEX1 (apurinic/apyrimidinic endodeoxyribonuclease 1): HTRI; PMID 16093321
- ASCL1 (achaete-scute family bHLH transcription factor 1): Pavlidis2021; PMID 17124508
- BIRC7 (baculoviral IAP repeat containing 7): GEREDB; PMID 19724862
- BTC (betacellulin): HTRI; PMID 16093321
- CALN1 (calneuron 1): HTRI; PMID 16093321
- CASP9 (caspase 9): GEREDB; PMID 12880977
- CDH5 (cadherin 5): IntAct; PMID 27728805
- CDK3 (cyclin dependent kinase 3): HTRI; PMID 16093321
- CDKN1B (cyclin dependent kinase inhibitor 1B): GEREDB, TRRUST; PMID 14691455, 16618721
- CHN1 (chimerin 1): HTRI; PMID 16093321
- COL11A1 (collagen type XI alpha 1 chain): HTRI; PMID 16093321
- CREB5 (cAMP responsive element binding protein 5): HTRI; PMID 16093321
- DBH (dopamine beta-hydroxylase): HTRI; PMID 20009769
- DDB1 (damage specific DNA binding protein 1): TRRUST; PMID 12527763
- DFFA (DNA fragmentation factor subunit alpha): ExTRI, NTNU curated; PMID 18500556
- DUSP8 (dual specificity phosphatase 8): HTRI; PMID 16093321
- EGFR (epidermal growth factor receptor): HTRI; PMID 16093321
- ENPP2 (ectonucleotide pyrophosphatase/phosphodiesterase 2): ExTRI, NTNU curated; PMID 11346880
- EOMES (eomesodermin): HTRI; PMID 16093321
- FGFRL1 (fibroblast growth factor receptor like 1): HTRI; PMID 16093321
- FZD7 (frizzled class receptor 7): HTRI; PMID 16093321
- GALNT14 (polypeptide N-acetylgalactosaminyltransferase 14): HTRI; PMID 16093321
- GATA1 (GATA binding protein 1): NTNU curated; PMID 23554972
- GRIN2A (glutamate ionotropic receptor NMDA type subunit 2A): HTRI; PMID 16093321
- HLA-B (major histocompatibility complex, class I, B): TRRUST; PMID 8895520
- HLA-C (major histocompatibility complex, class I, C): TRRUST; PMID 8895520
- HLA-DRB1 (major histocompatibility complex, class II, DR beta 1): ExTRI; PMID 15632181
- HLA-E (major histocompatibility complex, class I, E): ExTRI, NTNU curated, TRRUST; PMID 8428579, 8895520
- HLA-F (major histocompatibility complex, class I, F): TRRUST; PMID 8895520
- HLA-G (major histocompatibility complex, class I, G): TRRUST; PMID 8895520
- HMGA2 (high mobility group AT-hook 2): HTRI; PMID 16093321
- HSD17B7 (hydroxysteroid 17-beta dehydrogenase 7): HTRI; PMID 16093321
- ICAM5 (intercellular adhesion molecule 5): HTRI; PMID 16093321
- ID2 (inhibitor of DNA binding 2): TRRUST; PMID 12670915
- IFNG (interferon gamma): TRRUST; PMID 9570357
- ITPR2 (inositol 1,4,5-trisphosphate receptor type 2): HTRI; PMID 16093321
- LMO2 (LIM domain only 2): NTNU curated; PMID 23554972
- MAD1L1 (mitotic arrest deficient 1 like 1): HTRI; PMID 16093321
- MEF2A (myocyte enhancer factor 2A): HTRI; PMID 16093321
- MIR22 (microRNA 22): ExTRI; PMID 23671190
- MLH3 (mutL homolog 3): HTRI; PMID 16093321
- MMS19 (MMS19 cytosolic iron-sulfur assembly component): HTRI; PMID 16093321
- MRE11 (MRE11 double strand break repair nuclease): HTRI; PMID 16093321
- MRPS17 (mitochondrial ribosomal protein S17): HTRI; PMID 16093321
- MYC (MYC proto-oncogene, bHLH transcription factor): GEREDB; PMID 2501083
- NBN (nibrin): HTRI; PMID 16093321
- OASL (2'-5'-oligoadenylate synthetase like): HTRI; PMID 16093321
- PDGFRB (platelet derived growth factor receptor beta): HTRI; PMID 16093321
- PHB1 (prohibitin 1): HTRI; PMID 16093321
- PKIG (cAMP-dependent protein kinase inhibitor gamma): HTRI; PMID 16093321
- PMAIP1 (phorbol-12-myristate-13-acetate-induced protein 1): IntAct; PMID 26859456
- PPP2R2C (protein phosphatase 2 regulatory subunit Bgamma): HTRI; PMID 16093321
- PRLHR (prolactin releasing hormone receptor): HTRI; PMID 16093321
- PTDSS1 (phosphatidylserine synthase 1): ExTRI, NTNU curated; PMID 21068393
- PTPRT (protein tyrosine phosphatase receptor type T): HTRI; PMID 16093321
- RASSF1 (Ras association domain family member 1): ExTRI, NTNU curated; PMID 23280764
- RGS14 (regulator of G protein signaling 14): HTRI; PMID 16093321
- SDR42E1 (short chain dehydrogenase/reductase family 42E, member 1): HTRI; PMID 16093321
- SKP2 (S-phase kinase associated protein 2): ExTRI, NTNU curated, TRRUST; PMID 17495526, 20424123
- SLC25A19 (solute carrier family 25 member 19): HTRI; PMID 16093321
- SLC35A4 (solute carrier family 35 member A4): HTRI; PMID 16093321
- SPI1 (Spi-1 proto-oncogene): NTNU curated; PMID 23554972
- SRGAP2 (SLIT-ROBO Rho GTPase activating protein 2): HTRI; PMID 16093321
- SSH1 (slingshot protein phosphatase 1): HTRI; PMID 16093321
- TH (tyrosine hydroxylase): GEREDB; PMID 11018298
- TJP1 (tight junction protein 1): HTRI; PMID 16093321
- TP73 (tumor protein p73): GEREDB; PMID 12192602
- TREX2 (three prime repair exonuclease 2): HTRI; PMID 16093321
- UVRAG (UV radiation resistance associated): HTRI; PMID 16093321
- WWC1 (WW and C2 domain containing 1): HTRI; PMID 16093321
- XRCC2 (X-ray repair cross complementing 2): HTRI; PMID 16093321
- XRCC3 (X-ray repair cross complementing 3): HTRI; PMID 16093321
